Protein lipoylation via exogenous pathway in Shigella sonnei (strain Ss046)

Class: Protein modification

Sub-pathway: protein N(6)-(lipoyl)lysine from lipoate
Step 1 of 2: Lipoate-protein ligase A, gene lplA (SSON_4536), UniProt Q3YU08, EC 6.3.1.20
  L-lysyl-[lipoyl-carrier protein] + (R)-lipoate + ATP = N(6)-[(R)-lipoyl]-L-lysyl-[lipoyl-carrier protein] + AMP + diphosphate + H(+) [RHEA:49288]
  Location: Cytoplasm
  Function: Catalyzes both the ATP-dependent activation of exogenously supplied lipoate to lipoyl-AMP and the transfer of the activated lipoyl onto the lipoyl domains of lipoate-dependent enzymes.
  Evidence for the pathway: by sequence model
Step 2 of 2: Lipoate-protein ligase A, gene lplA (SSON_4536), UniProt Q3YU08, EC 6.3.1.20
  L-lysyl-[lipoyl-carrier protein] + (R)-lipoate + ATP = N(6)-[(R)-lipoyl]-L-lysyl-[lipoyl-carrier protein] + AMP + diphosphate + H(+) [RHEA:49288]
  Location: Cytoplasm
  Evidence for the pathway: by sequence model
